UDP-N-acetyl-alpha-D-glucosamine biosynthesis in Helicobacter pylori (strain P12)

Class: Nucleotide-sugar biosynthesis

Sub-pathway: N-acetyl-alpha-D-glucosamine 1-phosphate from alpha-D-glucosamine 6-phosphate (route II)
Step 2 of 2: Bifunctional protein GlmU, gene glmU (HPP12_0696), UniProt B6JLS1, EC 2.7.7.23, 2.3.1.157
  alpha-D-glucosamine 1-phosphate + acetyl-CoA = N-acetyl-alpha-D-glucosamine 1-phosphate + CoA + H(+) [RHEA:13725]
  N-acetyl-alpha-D-glucosamine 1-phosphate + UTP + H(+) = UDP-N-acetyl-alpha-D-glucosamine + diphosphate [RHEA:13509]
  Cofactors: Mg(2+)
  Location: Cytoplasm
  Evidence for the pathway: by sequence model

Sub-pathway: UDP-N-acetyl-alpha-D-glucosamine from N-acetyl-alpha-D-glucosamine 1-phosphate
Step 1 of 1: Bifunctional protein GlmU, gene glmU (HPP12_0696), UniProt B6JLS1, EC 2.7.7.23, 2.3.1.157
  alpha-D-glucosamine 1-phosphate + acetyl-CoA = N-acetyl-alpha-D-glucosamine 1-phosphate + CoA + H(+) [RHEA:13725]
  N-acetyl-alpha-D-glucosamine 1-phosphate + UTP + H(+) = UDP-N-acetyl-alpha-D-glucosamine + diphosphate [RHEA:13509]
  Cofactors: Mg(2+)
  Location: Cytoplasm
  Evidence for the pathway: by sequence model
